Pathway: 7-cyano-7-deazaguanine biosynthesis
Organism: Psychrobacter cryohalolentis (strain ATCC BAA-1226 / DSM 17306 / VKM B-2378 / K5)

Class: Purine metabolism

Member: 7-cyano-7-deazaguanine synthase, gene queC (Pcryo_0777), UniProt Q1QCP3, EC 6.3.4.20
  7-carboxy-7-carbaguanine + NH4(+) + 2 ATP => 7-cyano-7-carbaguanine + 2 AMP + 2 diphosphate + 2 H(+) [RHEA:27982]
  7-carboxy-7-carbaguanine + ATP + H(+) => 7-carboxyadenylyl-7-carbaguanine + diphosphate [RHEA:85175]
  7-carboxyadenylyl-7-carbaguanine + NH4(+) => 7-amido-7-carbaguanine + AMP + 2 H(+) [RHEA:85179]
  7-amido-7-carbaguanine + ATP => 7-iminomethyladenylyl-7-carbaguanine + diphosphate [RHEA:85183]
  7-iminomethyladenylyl-7-carbaguanine => 7-cyano-7-carbaguanine + AMP + H(+) [RHEA:85187]
  Cofactors: Zn(2+)
  Function: Catalyzes the ATP-dependent conversion of 7-carboxy-7-deazaguanine (CDG) to 7-cyano-7-deazaguanine (preQ(0)).
  Evidence for the pathway: by sequence model
